Type: protein
Organism: Homo sapiens

Curated causal relations that act on it:
1. ABL1 (Tyrosine-protein kinase ABL1) up-regulates the activity of [this protein] by phosphorylation at Tyr822 (KSFLDSGyRILGAVA).
  Evidence (PMID 24751539; Homo sapiens): Abl is the tyrosine kinase that phosphorylates [this protein] Y822. Finally we show that Abl inhibition prevents [this protein] actions in cadherin containing complexes, resulting in defects in cell stiffening.
2. PTPRG (Receptor-type tyrosine-protein phosphatase gamma) down-regulates the activity of [this protein] by dephosphorylation at Tyr822 (KSFLDSGyRILGAVA).
  Evidence (PMID 25624455; in vitro): PTPRG activation by the P1-WD peptide affected the tyrosine phosphorylation of several signaling molecules. Data analysis identified 31 molecules whose phosphorylation was modified in a statistically significant manner (Table I). inhibition of ABL1, BMX, BTK, DAB1, ITGB1, JAK2, KDR, KIT, LIMK1, MET, PDGFRB, SHC1, and [this protein] correlates with tyrosine dephosphorylation. In contrast, SRC inhibition correlates with hyperphosphorylation of the inhibitory Tyr530 residue and with dephosphorylation of the activatory Tyr419. Moreover, CDK2 and CTTN inhibition correlates with a hyperphosphorylation of the inhibitory Tyr15 and Tyr470, respectively. In contrast, a subgroup of 13 proteins, including BLNK, DOK2, ERBB2, GRIN2B, INSR, PDGFRA, PRKCD, PXN, STAT1, STAT2, STAT3, STAT5A, and ZAP70, appears to be activated by PTPRG activity.
3. SRC (Proto-oncogene tyrosine-protein kinase Src) down-regulates the activity of [this protein] by phosphorylation at Tyr1133 (WVRKTPWyQ), Tyr100 (QMLQSDPySVPARDY).
  Evidence (PMID 15229287; Chlorocebus aethiops): The phosphorylation of [this protein] on tyrosine residues 100 and 1065, mediated by SRC kinases, affects cell spreadingWhen phosphorylated, the [this protein] tail exhibited significantly less binding to the [this protein] head domain than the unphosphorylated tail.
4. PRKCA (Protein kinase C alpha type) acts, with unknown effect, on [this protein] by phosphorylation at Ser1101 (NAQNLMQsVKETVRE), Ser1113 (VREAEAAsIKIRTDA).
  Evidence (PMID 11741957; in vitro): PKC Phosphorylates Serines 1033 and 1045 in Helix H5

Regulated entity: VCL
Identifier: P18206
Protein name: Vinculin